Organism: Shewanella sp. (strain MR-4)

Member: tRNA-cytidine(32) 2-sulfurtransferase, gene ttcA (Shewmr4_2016), UniProt Q0HIM8, EC 2.8.1.-
  cytidine(32) in tRNA + S-sulfanyl-L-cysteinyl-[cysteine desulfurase] + AH2 + ATP => 2-thiocytidine(32) in tRNA + L-cysteinyl-[cysteine desulfurase] + A + AMP + diphosphate + H(+) [RHEA:57048]
  Cofactors: Mg(2+), [4Fe-4S] cluster
  Location: Cytoplasm
  Function: Catalyzes the ATP-dependent 2-thiolation of cytidine in position 32 of tRNA, to form 2-thiocytidine (s(2)C32). The sulfur atoms are provided by the cysteine/cysteine desulfurase (IscS) system.
  Evidence for the pathway: by sequence model

Pathway: tRNA modification in Shewanella sp. (strain MR-4).
